Causal activity model. Organism: Saccharomyces cerevisiae S288C.

1. structural molecule activity, enabled by NVJ1 [PMID 28533415]
   input: CPX-1381 [PMID 28533415]
   occurs in: nucleus-vacuole junction [PMID 10888680]
   part of: nucleus-vacuole junction assembly [PMID 10888680]

Gene products: CPX-1381, NVJ1

Model: enabled by NVJ1 Scer